MNXR119178: Enzyme II of the phosphotransferase system

Reaction: alpha-lactose [side 1] + an [HPr protein]-Npi-phospho-L-histidine [side 2] = an [HPr]-L-histidine [side 2] + alpha-lactose 6'-phosphate [side 2]
Mass and charge balanced. Transport between compartments.
EC numbers: 2.7.1.207 (protein-N(pi)-phosphohistidine--lactose phosphotransferase)

The same reaction in each source database:
- MetaCyc RXN-15158 (Enzyme II of the phosphotransferase system): an [HPr protein]-Npi-phospho-L-histidine [inside] + alpha-lactose [outside] => alpha-lactose 6'-phosphate [inside] + an [HPr]-L-histidine [inside]
